NFkB Signaling Network
Signalling map from SPIKE. Organism: Homo sapiens.
NF-kB (nuclear factor kappa-light-chain-enhancer of activated B cells) is a protein complex that controls the transcription of DNA. NFkB is involved in cellular responses to stimuli such as stress, cytokines, free radicals, ultraviolet irradiation, oxidized LDL, and bacterial or viral antigens. NF-kB plays a key role in regulating the immune response to infection. Conversely, incorrect regulation of NF-kB has been linked to cancer, inflammatory and autoimmune diseases, septic shock, viral infection, and improper immune development. NFkB has an important anti- apoptotic role achieved via promoting the expression of the BCL2 protein gamily members that inhibit the intrinsic apoptosis (mitochondrial collapse and the resulting apoptosome formation) by interaction with the BAX protein, and by promoting the expression of IAP (IAP = inhibitor of apoptosis) family of proteins, which inhibit some of the caspases by physically interaction with them.
Genes (131): AKT1, APAF1, ATM, B2M, BAX, BCL2, BCL2A1, BCL2L1, BCL2L10, BCL2L2, BIRC2, BIRC3, BNIP3, CASP3, CASP7, CASP8, CASP9, CCL2, CCL20, CCL3, CCL5, CD48, CD83, CFLAR, CHUK, COL4A1, COL4A2, COL4A3, COL4A4, COL4A5, COL4A6, CSF2, CSF3, CXCL1, CXCL10, CXCL2, CXCL8, CYLD, DUSP1, EGR1, FADD, FAS, FASLG, GADD45B, GSTP1, HSPA14, HSPA1A, HSPA1B, HSPA1L, HSPA2, HSPA4, ICAM1, IER3, IFIT1, IFNB1, IKBKB, IKBKE, IKBKG, IL10, IL12B, IL15, IL18, IL1B, IL6, IRF1, IRF4, ISG15, LIN28A, MADCAM1, MAP3K7, MAPK1, MAPK3, MAPK4, MAPK6, MAPK7, MCL1, MIR146A, MIR146B, MIR155, MIR15A, MIR16-1, MIR16-2, MIR181B1, MIR199A1, MIR199A2, MIR21, MIR223, MIR29A, MIR29B1, MIR301A, MIR9-1, MIR9-2, MIR9-3, MMP14, MMP2, MMP9, MYC, NFKB1, NFKB2, NFKBIA, NFKBIB, NFKBIE, NFKBIZ, NKRF, NOS2, PENK, PIDD1, PRKN, PTEN, PTGDS, PTGS2, REL, RELA, RELB, RIPK1, SELE, SIRT1, SOCS1, STAT3, TLR2, TNF, TNFAIP3, TNFRSF10B, TNFRSF1A, TNFSF10, TP53, TRADD, TRAF2, TRAF6, VCAM1, XIAP

MIR155 inhibits (-) IKBKE by mrna stability [PMID 17911593, 21502305]
MIR155 inhibits (-) FADD by mrna stability [PMID 17911593, 21502305]
MIR155 inhibits (-) RIPK1 by mrna stability [PMID 17911593, 21502305]
IKBKE inhibits (-) NFKBIA by phosphorylation. Extracted automatically from Kegg XML filespath:hsa04620 [PMID 10421793]
TP53 activates (+) BAX by transcription regulation [PMID 7834749]
TP53 activates (+) APAF1 by transcription regulation [PMID 11389439, 11423996, 11559530]
ATM activates (+) IKBKG by phosphorylation [PMID 16497931]
Caseine Kinase 2 inhibits (-) NFKBIA by phosphorylation [PMID 15818404]
HSP90-CDC37 chaperone complex activates (+) IKK complex by physical interaction [PMID 18282612]
HSPA14 inhibits (-) IKK complex by physical interaction [PMID 18282612]
HSPA1A inhibits (-) IKK complex by physical interaction [PMID 18282612]
HSPA1B inhibits (-) IKK complex by physical interaction [PMID 18282612]
HSPA1L inhibits (-) IKK complex by physical interaction [PMID 18282612]
HSPA2 inhibits (-) IKK complex by physical interaction [PMID 18282612]
HSPA4 inhibits (-) IKK complex by physical interaction [PMID 18282612]
IRF1 activates (+) NOS2 by transcription regulation [PMID 9988718]
MAP3K7 activates (+) IKBKG by phosphorylation [PMID 16301747]
MIR146A inhibits (-) TRAF6 by mrna stability [PMID 16885212, 21502305]
MIR146B inhibits (-) TRAF6 by mrna stability [PMID 16885212, 21502305]
MIR15A inhibits (-) CHUK by mrna stability [PMID 20711193, 21502305]
MIR16-1 inhibits (-) CHUK by mrna stability [PMID 20711193, 21502305]
MIR16-2 inhibits (-) CHUK by mrna stability [PMID 20711193, 21502305]
MIR199A1 inhibits (-) IKBKB [PMID 18408758]
MIR199A2 inhibits (-) IKBKB [PMID 18408758]
MIR223 inhibits (-) CHUK by mrna stability [PMID 20711193, 21502305]
MIR301A inhibits (-) NKRF by mrna stability [PMID 21502305]
NKRF inhibits (-) Nuclear factor kappa-B by physical interaction [PMID 10562553]
MIR9-1 inhibits (-) NFKB1 by mrna stability [PMID 21502305]
MIR9-2 inhibits (-) NFKB1 by mrna stability [PMID 21502305]
MIR9-3 inhibits (-) NFKB1 by mrna stability [PMID 21502305]
MYC inhibits (-) NFKB2 by transcription regulation. MYC putative target genes [PMID 17093053]
NFKBIZ inhibits (-) STAT3 by physical interaction [PMID 19595668]
STAT3 activates (+) MIR181B1 by transcription regulation [PMID 20797623, 21502305]
STAT3 activates (+) MIR21 by mrna stability [PMID 20797623]
STAT3 activates (+) EGR1 by transcription regulation [PMID 17129668]
MIR181B1 inhibits (-) CYLD by mrna stability [PMID 20797623, 21502305]
CYLD inhibits (-) TRAF6 by deubiqitination [PMID 12917691]
CYLD inhibits (-) IKBKG by deubiqitination [PMID 12917691, 20932475]
CYLD inhibits (-) TRAF2 by deubiqitination [PMID 12917691]
MIR21 inhibits (-) PTEN [PMID 17681183]
EGR1 activates (+) PTEN by transcription regulation [PMID 12384981]
Nitrogen monoxide inhibits (-) NFKB1 [PMID 18495079]
PIDD1 activates (+) IKBKG by physical interaction [PMID 16360037]
PRKN activates (+) IKBKG by ubiquitination [PMID 20301198]
RELA inhibits (-) PTEN by indirect [PMID 14729949]
PTEN inhibits (-) AKT1 by indirect [PMID 15184909]
PTEN inhibits (-) Nuclear factor kappa-B by indirect [PMID 14729949]
SIRT1 inhibits (-) Nuclear factor kappa-B by deacetylation [PMID 18193389]
TNFSF10 activates (+) TNFRSF10B by physical interaction [PMID 15538968]
TNFRSF10B activates (+) FADD by physical interaction [PMID 9430227, 9430228, 15173180]
MMP2 inhibits (-) COL4A2 [PMID 11914015]
MMP2 inhibits (-) COL4A6 [PMID 11914015]
MMP2 inhibits (-) COL4A3 [PMID 11914015]
MMP2 inhibits (-) COL4A5 [PMID 11914015]
MMP2 inhibits (-) COL4A4 [PMID 11914015]
MMP2 inhibits (-) COL4A1 [PMID 11914015]
MMP9 inhibits (-) COL4A2 [PMID 11914015]
MMP9 inhibits (-) COL4A6 [PMID 11914015]
MMP9 inhibits (-) COL4A3 [PMID 11914015]
MMP9 inhibits (-) COL4A5 [PMID 11914015]
MMP9 inhibits (-) COL4A4 [PMID 11914015]
MMP9 inhibits (-) COL4A1 [PMID 11914015]
BIRC3 inhibits (-) CASP9 by physical interaction [PMID 9545235, 9990849]
BIRC3 inhibits (-) CASP3 by physical interaction [PMID 9384571, 9990849, 12042762]
BIRC3 inhibits (-) CASP7 by physical interaction [PMID 9384571]
TRADD activates (+) FADD by physical interaction [PMID 8565075]
TRADD activates (+) RIPK1 by physical interaction [PMID 8612133]
TRADD activates (+) TRAF2 by physical interaction [PMID 8565075, 8702708, 10892748]
TNFRSF1A activates (+) TRADD by physical interaction [PMID 7758105, 8565075]
TNFRSF1A activates (+) RIPK1 by physical interaction [PMID 8612133]
XIAP inhibits (-) CASP9 by physical interaction [PMID 11390657, 11927604, 12042762]
XIAP inhibits (-) CASP3 by ubiquitination [PMID 9230442, 9525868, 11447297, 11927604]
BAX activates (+) APAF1 [PMID 11709054]
APAF1 activates (+) CASP9 by physical interaction [PMID 9488720, 9922454]
BNIP3 inhibits (-) BCL2L1 by physical interaction [PMID 10625696]
BCL2L1 inhibits (-) BAX by physical interaction [PMID 9111042, 9153240, 9742125, 11283018, 18178565]
BCL2L1 inhibits (-) APAF1 by physical interaction [PMID 9488720, 9539746]
CASP8 activates (+) CASP3 by proteolytic processing [PMID 9765224, 11437602]
CASP9 activates (+) CASP3 by proteolytic processing [PMID 9390557]
CASP3 inhibits (-) XIAP by protein degradation [PMID 15725726]
CASP3 inhibits (-) Nuclear factor kappa-B by proteolytic processing [PMID 9500443]
CASP3 inhibits (-) BIRC2 by proteolytic processing [PMID 11106668]
CCL2 activates (+) MMP14 by indirect [PMID 15516694]
FASLG activates (+) FAS by physical interaction [PMID 9126929, 9228058]
FAS activates (+) FADD by physical interaction [PMID 7536190, 7538907, 8967952]
FADD activates (+) CASP8 by physical interaction [PMID 8681376]
FADD activates (+) RIPK1 by physical interaction [PMID 18485876]
RIPK1 activates (+) FADD by physical interaction [PMID 11002422]
RIPK1 activates (+) IKK complex by physical interaction [PMID 12654725]
IKK complex inhibits (-) NFKBIE by phosphorylation [PMID 10644043]
IKK complex inhibits (-) NFKBIB by phosphorylation [PMID 10644043]
IKK complex inhibits (-) NFKBIA by phosphorylation [PMID 10644043]
NFKBIE inhibits (-) Nuclear factor kappa-B by physical interaction [PMID 10644043]
NFKBIB inhibits (-) Nuclear factor kappa-B by physical interaction [PMID 10644043]
Nuclear factor kappa-B activates (+) MMP9 by transcription regulation [PMID 15169910]
Nuclear factor kappa-B activates (+) BIRC3 by transcription regulation [PMID 10751398]
Nuclear factor kappa-B inhibits (-) BNIP3 by indirect [PMID 19136941]
Nuclear factor kappa-B activates (+) BCL2L1 by transcription regulation [PMID 10085086]
Nuclear factor kappa-B activates (+) CCL2 by transcription regulation [PMID 11343293, 12540607, 15081318]
Nuclear factor kappa-B activates (+) FASLG by transcription regulation [PMID 9660938, 9759866, 9873041]
Nuclear factor kappa-B activates (+) FAS by transcription regulation [PMID 12761580]
Nuclear factor kappa-B activates (+) NOS2 by transcription regulation [PMID 9712833]
Nuclear factor kappa-B activates (+) PTGS2 by transcription regulation [PMID 9414121, 12529332, 12860389]
Nuclear factor kappa-B activates (+) VCAM1 by transcription regulation [PMID 12704649]
Nuclear factor kappa-B activates (+) CSF3 by transcription regulation [PMID 10343541, 11995880]
Nuclear factor kappa-B activates (+) CCL5 by transcription regulation [PMID 10926836, 11295116, 11600537]
Nuclear factor kappa-B activates (+) CXCL8 by transcription regulation [PMID 11418672, 12909591]
Nuclear factor kappa-B activates (+) IL6 by transcription regulation [PMID 1644898, 2183031, 10501190]
Nuclear factor kappa-B activates (+) B2M by transcription regulation [PMID 8468472, 12221085]
Nuclear factor kappa-B activates (+) PTGDS by transcription regulation [PMID 12488457]
Nuclear factor kappa-B activates (+) CXCL10 by transcription regulation [PMID 9788276, 10756005, 12697414]
Nuclear factor kappa-B activates (+) TNFAIP3 by transcription regulation [PMID 12167698, 20599425]
Nuclear factor kappa-B activates (+) IL12B by transcription regulation [PMID 7565674]
Nuclear factor kappa-B activates (+) IFNB1 by transcription regulation [PMID 10215868]
Nuclear factor kappa-B activates (+) IL10 by transcription regulation [PMID 8704212]
Nuclear factor kappa-B activates (+) PENK by transcription regulation [PMID 1990263]
Nuclear factor kappa-B activates (+) CD48 by transcription regulation [PMID 9786883]
Nuclear factor kappa-B activates (+) GSTP1 by transcription regulation [PMID 8546677]
Nuclear factor kappa-B activates (+) ISG15 by transcription regulation [PMID 12354379]
Nuclear factor kappa-B activates (+) IFIT1 by transcription regulation [PMID 12354379]
Nuclear factor kappa-B activates (+) IER3 by transcription regulation [PMID 9703517]
Nuclear factor kappa-B activates (+) CXCL1 by transcription regulation [PMID 12101257]
Nuclear factor kappa-B activates (+) CD83 by transcription regulation [PMID 12857898]
Nuclear factor kappa-B activates (+) CFLAR by transcription regulation [PMID 11359904]
Nuclear factor kappa-B activates (+) TNF by transcription regulation [PMID 1715367, 1916897, 7608567]
Nuclear factor kappa-B activates (+) BCL2 by transcription regulation [PMID 10085086]
Nuclear factor kappa-B activates (+) IL1B by transcription regulation [PMID 8021507, 8413223]
Nuclear factor kappa-B activates (+) IL15 by transcription regulation [PMID 9601937]
Nuclear factor kappa-B activates (+) DUSP1 by transcription regulation [PMID 18508759]
Nuclear factor kappa-B activates (+) CCL20 by transcription regulation [PMID 12414801]
Nuclear factor kappa-B activates (+) CSF2 by transcription regulation [PMID 11121152]
Nuclear factor kappa-B activates (+) NFKB2 by transcription regulation [PMID 7541912]
Nuclear factor kappa-B inhibits (-) MIR29B1 by transcription regulation [PMID 20564213]
Nuclear factor kappa-B activates (+) MADCAM1 by transcription regulation [PMID 7724598]
Nuclear factor kappa-B activates (+) NFKBIA by transcription regulation [PMID 7937093]
Nuclear factor kappa-B activates (+) NFKB1 by transcription regulation [PMID 1740105]
Nuclear factor kappa-B activates (+) ICAM1 by transcription regulation [PMID 7907090]
Nuclear factor kappa-B activates (+) CXCL2 by transcription regulation [PMID 8576166]
Nuclear factor kappa-B activates (+) TLR2 by transcription regulation [PMID 11254708]
Nuclear factor kappa-B activates (+) BCL2A1 by transcription regulation [PMID 10049353]
Nuclear factor kappa-B activates (+) IRF4 by transcription regulation [PMID 10770796]
Nuclear factor kappa-B inhibits (-) MIR29A by transcription regulation [PMID 20564213]
Nuclear factor kappa-B activates (+) LIN28A by transcription regulation [PMID 19878981]
Nuclear factor kappa-B activates (+) CCL3 by transcription regulation [PMID 8355682]
Nuclear factor kappa-B activates (+) SOCS1 by transcription regulation [PMID 14668806]
Nuclear factor kappa-B activates (+) SELE by transcription regulation [PMID 9317150]
Nuclear factor kappa-B activates (+) MMP14 by transcription regulation [PMID 11112697]
Nuclear factor kappa-B activates (+) IL18 by transcription regulation [PMID 11377701, 12684057]
Nuclear factor kappa-B activates (+) GADD45B by transcription regulation [PMID 12162804]
Nuclear factor kappa-B activates (+) BIRC2 by transcription regulation [PMID 9733516]
Nuclear factor kappa-B activates (+) TRAF2 by transcription regulation [PMID 9733516]
TNFAIP3 inhibits (-) IKBKG by deubiqitination [PMID 20932475]
TNF activates (+) TNFRSF1A by physical interaction [PMID 2158863, 10634209, 19442713]
NFKBIA inhibits (-) Nuclear factor kappa-B by physical interaction [PMID 21135870]
MMP14 activates (+) MMP2 [PMID 11857380]
BIRC2 inhibits (-) CASP9 by physical interaction [PMID 9545235, 9990849]
BIRC2 inhibits (-) CASP3 by physical interaction [PMID 9384571, 9990849, 12042762]
BIRC2 inhibits (-) TRAF2 by ubiquitination [PMID 11907583]
BIRC2 inhibits (-) CASP7 by physical interaction [PMID 9384571]
TRAF2 activates (+) RIPK1 by ubiquitination [PMID 8612133, 8702708, 18981220]
TRAF2 activates (+) IKK complex by physical interaction [PMID 10795740]
TRAF2 activates (+) BIRC2 by physical interaction [PMID 18981220]
IKK complex consists of IKBKB, IKBKG, CHUK